Relations of Homo sapiens METTL6 in Comparative Toxicogenomics Database, through Pathway Commons
Pathway Commons computed the links between genes from records about chemicals. Many just mean that two genes share a chemical or a treatment in the cited papers.

METTL6 has its state changed by AQP7 [PMID 11972053, 32406909]; AQP9 [PMID 11972053, 19341753, 32406909]; AS3MT [PMID 28537708, 32406909]; CTSL [PMID 23968587, 32406909]; GSTO1 [PMID 16930657, 32406909]; PNP [PMID 12928150, 19248796, 32406909]; SLCO1B1 [PMID 16479312, 32406909].
METTL6 is affected by Lactic Acid [PMID 30851411]; Resveratrol [PMID 23557933]; arsenite(3-) [PMID 32406909]; atrazine [PMID 22378314]; cadmium atom [PMID 35301059]; crocidolite asbestos [PMID 29626692]; cyclosporin A [PMID 20106945]; dicrotophos [PMID 28302478]; hydralazine [PMID 17183730]; methyl methanesulfonate [PMID 23649840]; methylisothiazolinone [PMID 31629900]; nickel atom [PMID 25583101]; testosterone [PMID 33359661]; valproic acid [PMID 17183730, 17963808, 23179753, 25979313, 29154799].
METTL6 is in a complex with G3BP1.